RPC34 (SGD:S000005286)
GO-CAM causal activity model. Organism: Saccharomyces cerevisiae S288C.

Annotated activities:
- RPC34 acts in tRNA transcription by RNA polymerase III [mutant phenotype: PMID 1400451]
Other statements:
- RPC34 (contributes to DNA-directed RNA polymerase activity) [direct assay: PMID 3905793]
- RPC34 (located in cytoplasm) [high throughput direct assay: PMID 11914276]
- RPC34 (located in mitochondrion) [physical interaction: PMID 16962558]
- RPC34 (located in nucleus) [high throughput direct assay: PMID 11914276]
- RPC34 (part of RNA polymerase III complex) [direct assay: PMID 3905793]